A KEGG ortholog group

[Pathways]
RNA degradation (map03018)

[Diseases]
Cerebellar ataxia, brain abnormalities, and cardiac conduction defects (H02549)

[Functional classification]
KEGG Orthology (KO) > Brite Hierarchies > Protein families: genetic information processing > Messenger RNA biogenesis
Messenger RNA biogenesis > Eukaryotic type > mRNA degradation factors > 3'-5' decay > Core exosome factors

Name of this ortholog: exosome complex component RRP46
KEGG ortholog K12590
Symbol: RRP46, EXOSC5

[Genes in model organisms]
Homo sapiens (human): EXOSC5
Mus musculus (house mouse): Exosc5
Drosophila melanogaster (fruit fly): Rrp46
Caenorhabditis elegans (nematode): crn-5
Saccharomyces cerevisiae (budding yeast): RRP46
Arabidopsis thaliana (thale cress): AT3G46210
Rattus norvegicus (rat): Exosc5
Danio rerio (zebrafish): exosc5
Schizosaccharomyces pombe (fission yeast): rrp46
Oryza sativa japonica (Japanese rice): oRrp46

[Cross-references]
COG: COG0689

[References]
Wang HW et al. Architecture of the yeast Rrp44 exosome complex suggests routes of RNA recruitment for 3' end processing. Proc Natl Acad Sci U S A 104:16844-9 (2007) doi:10.1073/pnas.0705526104
Allmang C et al. The yeast exosome and human PM-Scl are related complexes of 3' - 5' exonucleases. Genes Dev 13:2148-58 (1999) doi:10.1101/gad.13.16.2148
Mukherjee D et al. The mammalian exosome mediates the efficient degradation of mRNAs that contain AU-rich elements. EMBO J 21:165-74 (2002) doi:10.1093/emboj/21.1.165
